MNXR114415: reaction in the MetaNetX namespace

Reaction: bacteriohopane-32,33,34,35-tetrol (MNXM736035) = Ribosylhopane (MNXM740414)
Not balanced or not checked.

The same reaction in each source database:
- KEGG R11114: Ribosylhopane <=> Bacteriohopanetetrol
